Prednisone
organism not stated, Comparative Toxicogenomics Database, MeSH D011241

Interactions in context:
- HSD11B2 protein affects the metabolism of Prednisone (PMID 18300859)
